EC 4.4.1.29: phycobiliprotein cysteine-84 phycobilin lyase (BRENDA)
Reaction: [allophycocyanin alpha-subunit]-Cys84-phycocyanobilin = apo-[allophycocyanin alpha-subunit] + (2R,3E)-phycocyanobilin
Class: Lyases > Carbon-sulfur lyases > Carbon-sulfur lyases (only sub-subclass identified to date)
Synonyms: alr0617, CpcS-1, CpcS-III, CpcS1, CpcSU lyase, cpeS, CpeS1, PCB:Cys-beta84-phycobiliprotein lyase, phycobilin:cystein-84 biliprotein lyase, phycocyanobilin:Cys-beta84-phycobiliprotein lyase

Zhao, K.H.; Su, P.; Li, J.; Tu, J.M.; Zhou, M.; Bubenzer, C.; Scheer, H. Chromophore attachment to phycobiliprotein beta-subunits: phycocyanobilin:cysteine-beta84 phycobiliprotein lyase activity of CpeS-like protein from Anabaena Sp. PCC7120 (2006), J. Biol. Chem., 281, 8573-8581.
Organisms: Anabaena sp., Anabaena sp. PCC 7120
Protein: cpcS1 (Q8YZ70) [Anabaena sp., Anabaena sp. PCC 7120]
Reaction and mechanism: [allophycocyanin alpha-subunit]-Cys84-phycocyanobilin = apo-[allophycocyanin alpha-subunit] + (2R,3E)-phycocyanobilin ((3)) [Anabaena sp.]; [allophycocyanin beta-subunit]-Cys84-phycocyanobilin = apo-[allophycocyanin beta-subunit] + (2R,3E)-phycocyanobilin ((4)) [Anabaena sp.]; [C-phycocyanin beta-subunit]-Cys84-phycocyanobilin = apo-[C-phycocyanin beta-subunit] + (2R,3E)-phycocyanobilin ((1)) [Anabaena sp.]; [C-phycoerythrin alpha-subunit]-Cys84-phycoerythrobilin = apo-[C-phycoerythrin alpha-subunit] + (2R,3E)-phycoerythrobilin ((5)) [Anabaena sp.]; [C-phycoerythrin beta-subunit]-Cys84-phycoerythrobilin = apo-[C-phycoerythrin beta-subunit] + (2R,3E)-phycoerythrobilin ((6)) [Anabaena sp.]; [phycoerythrocyanin beta-subunit]-Cys84-phycocyanobilin = apo-[phycoerythrocyanin beta-subunit] + (2R,3E)-phycocyanobilin ((2)) [Anabaena sp.]
Natural substrates and products: apo-[C-phycocyanin beta-subunit] + (2R,3E)-phycocyanobilin -> [C-phycocyanin beta-subunit]-Cys84-phycocyanobilin (the enzyme attaches phycobilin chromophores to cysteine 84 of several phycobiliproteins) [Anabaena sp., Anabaena sp. PCC 7120]; apo-[phycoerythrocyanin beta-subunit] + (2R,3E)-phycocyanobilin -> [phycoerythrocyanin beta-subunit]-Cys84-phycocyanobilin (the enzyme attaches phycobilin chromophores to cysteine 84 of several phycobiliproteins) [Anabaena sp., Anabaena sp. PCC 7120]
Substrates and products: apo-[C-phycocyanin beta-subunit] + (2R,3E)-phycocyanobilin -> [C-phycocyanin beta-subunit]-Cys84-phycocyanobilin (the enzyme attaches (2R,3E)-phycocyanobilin to native apo C-phycocyanin beta-subunit and to the C155I-mutant, but not to theC84S mutant) [Anabaena sp., Anabaena sp. PCC 7120]; apo-[phycoerythrocyanin beta-subunit] + (2R,3E)-phycocyanobilin -> [phycoerythrocyanin beta-subunit]-Cys84-phycocyanobilin (the enzyme attaches (2R,3E)-phycocyanobilin to native apo phycoerythrocyanin beta-subunit and to the C155I-mutant, but not to theC84S mutant) [Anabaena sp., Anabaena sp. PCC 7120]
Metals and ions: NaCl (optimal concentration: 150 mM) [Anabaena sp.]
Inhibitors (-): Co2+ (5 mM, complete inhibition) [Anabaena sp.]; Cu2+ (5 mM, complete inhibition) [Anabaena sp.]; Fe2+ (5 mM, 46% inhibition) [Anabaena sp.]; Mn2+ (5 mM, 12% inhibition) [Anabaena sp.]; no effect up to 20 mM EDTA [Anabaena sp.]; Ni2+ (5 mM, complete inhibition) [Anabaena sp.]; Zn2+ (5 mM, complete inhibition) [Anabaena sp.]
KM: 0.0023 mM for (2R,3E)-phycocyanobilin (pH 7.5, 37°C, cosubstrate: apo-[phycoerythrocyanin beta-subunit] mutant C155I) [Anabaena sp.]; 0.0027 mM for (2R,3E)-phycocyanobilin (pH 7.5, 37°C, cosubstrate: apo-[C-phycocyanin beta-subunit] mutant C155I) [Anabaena sp.]
kcat: 0.000011 s-1 for (2R,3E)-phycocyanobilin (pH 7.5, 37°C, cosubstrate: apo phycoerythrocyanin beta-subunit mutant C155I) [Anabaena sp.]; 0.000017 s-1 for (2R,3E)-phycocyanobilin (pH 7.5, 37°C, cosubstrate: apo C-phycocyanin beta-subunit mutant C155I) [Anabaena sp.]
kcat/KM: 0.0048 mM-1 s-1 for (2R,3E)-phycocyanobilin (pH 7.5, 37°C, cosubstrate: apo-[phycoerythrocyanin beta-subunit] mutant C155I) [Anabaena sp.]; 0.0063 mM-1 s-1 for (2R,3E)-phycocyanobilin (pH 7.5, 37°C, cosubstrate: apo-[C-phycocyanin beta-subunit] mutant C155I) [Anabaena sp.]
pH optimum: 7-9 (substrate: apo-[C-phycocyanin beta-subunit]) [Anabaena sp.]; 7.5-8 (substrate: apo-[phycoerythrocyanin beta-subunit] mutant C155) [Anabaena sp.]
pH range: 6.5-9.5 (pH 6.5: about 50% of maximal activity, pH 9.5: about 75% of maximal activity, substrate: apo-[C-phycocyanin beta-subunit]) [Anabaena sp.]; 7-8.5 (pH 7.0: about 80% of maximal activity, pH 7.0: about 80% of maximal activity, substrate: apo-[phycoerythrocyanin beta-subunit] mutant C155) [Anabaena sp.]
Temperature optimum: 40 °C (substrate: apo-[phycoerythrocyanin beta-subunit] mutant C155) [Anabaena sp.]; 45 °C (substrate: apo-[C-phycocyanin beta-subunit]) [Anabaena sp.]
Temperature range: 30-55 °C (30°C: about 55% of maximal activity, 55°C: about 70% of maximal activity, substrate: apo-[C-phycocyanin beta-subunit]) [Anabaena sp.]; 30-55 °C (30°C: about 75% of maximal activity, 55°C: about 50% of maximal activity, substrate: apo-[phycoerythrocyanin beta-subunit] mutant C155) [Anabaena sp.]
Cloning: overexpressed in Escherichia coli [Anabaena sp.]
Names used: alr0617 [Anabaena sp.]; cpeS [Anabaena sp.]; phycocyanobilin:Cys-beta84-phycobiliprotein lyase [Anabaena sp.]

Zhao, K.; Zhang, J.; Tu, J.; Böhm, S.; Plöscher, M.; Eichacker, L.; Bubenzer, C.; Scheer, H.; Wang, X.; Zhou, M. Lyase activities of CpcS- and CpcT-like proteins from Nostoc PCC7120 and sequential reconstitution of binding sites of phycoerythrocyanin and phycocyanin beta-subunits (2007), J. Biol. Chem., 282, 34093-34103.
Organisms: Nostoc sp., Nostoc sp. PCC 7120
Protein: cpcS1 (Q8YZ70) [Nostoc sp., Nostoc sp. PCC 7120]
Substrates and products: in vitro, enzyme forms complexes with phycocyanobilin lyase CpcT which attaches phycocyanobilin to Cys155 of C-phycocyanin subunit beta. Attachment of a chromophore at cysteine84 inhibits the subsequent attachment to cysteine 155, whereas the inverse sequence generates subunits carrying both chromophores [Nostoc sp., Nostoc sp. PCC 7120]
Subunits: in vitro, enzyme forms complexes with phycocyanobilin lyase CpcT which attaches phycocyanobilin to Cys154 of C-phycocyanin subunit beta [Nostoc sp.]
Names used: alr0617 [Nostoc sp.]; CpcS1 [Nostoc sp.]; PCB:Cys-beta84-phycobiliprotein lyase [Nostoc sp.]

Shen, G.; Schluchter, W.; Bryant, D. Biogenesis of phycobiliproteins: I. cpcS-I and cpcU mutants of the cyanobacterium Synechococcus sp. PCC 7002 define a heterodimeric phyococyanobilin lyase specific for beta-phycocyanin and allophycocyanin subunits (2008), J. Biol. Chem., 283, 7503-7512.
Organisms: Synechococcus sp.
Protein: cpcS1 (A8HTM2) (subunit CpcS1)
Function: physiological function sSingle and double mutant strains for lyase subunits cpcSI and cpcU exhibit slower growth rates, reduced apo-phycobiliprotein levels, and impaired assembly of phycobilisomes. A cpcSI cpcU cpcT triple mutant is nearly devoid of apo-phycobiliprotein. The cpcSI and cpcU mutants produce an altered form of the phycocyanin beta-subunit, which has a mass about 588 Da smaller than the wild-type protein. The modified phycobilisomes from the cpcsI, cpcU, and cpcSIcpcU mutant strains carry a phycocyanobilin chromophore at Cys153 of CpcB but not at Cys82. Both CpcSI and CpcU are required for covalent attachment of phycocyanobilin to Cys82 of the phycocyanin subunit

Saunee, N.A.; Williams, S.R.; Bryant, D.A.; Schluchter, W.M. Biogenesis of phycobiliproteins: II. CpcS-I and CpcU comprise the heterodimeric bilin lyase that attaches phycocyanobilin to CYS-82 OF beta-phycocyanin and CYS-81 of allophycocyanin subunits in Synechococcus sp. PCC 7002 (2008), J. Biol. Chem., 283, 7513-7522.
Organisms: Synechococcus sp., Synechococcus sp. ATCC 27264
Protein: cpcU (A8HTN2), cpcS1 (A8HTM2) (A8HTN2: subunit CpcU, A8HTM2: subunit CpcS) [Synechococcus sp., Synechococcus sp. ATCC 27264]
Natural substrates and products: apo allophycocyanin alpha-subunit + (2R,3E)-phycocyanobilin -> [allophycocyanin alpha-subunit]-Cys81-phycocyanobilin (the enzyme is involved in phycobiliprotein biogenesis) [Synechococcus sp., Synechococcus sp. ATCC 27264]; apo allophycocyanin beta-subunit + (2R,3E)-phycocyanobilin -> [allophycocyanin beta-subunit]-Cys81-phycocyanobilin (the enzyme is involved in phycobiliprotein biogenesis) [Synechococcus sp., Synechococcus sp. ATCC 27264]; apo C-phycocyanin beta-subunit + (2R,3E)-phycocyanobilin -> [C-phycocyanin beta-subunit]-Cys82-phycocyanobilin (the enzyme is involved in phycobiliprotein biogenesis) [Synechococcus sp., Synechococcus sp. ATCC 27264]
Substrates and products: apo-allophycocyanin beta-subunit + (2R,3E)-phycocyanobilin -> [allophycocyanin beta-subunit]-Cys81-phycocyanobilin [Synechococcus sp., Synechococcus sp. ATCC 27264]; apo-[allophycocyanin alpha-subunit] + (2R,3E)-phycocyanobilin -> [allophycocyanin alpha-subunit]-Cys81-phycocyanobilin [Synechococcus sp., Synechococcus sp. ATCC 27264]; apo-[C-phycocyanin beta-subunit] + (2R,3E)-phycocyanobilin -> [C-phycocyanin beta-subunit]-Cys82-phycocyanobilin [Synechococcus sp.]
Function: malfunction (the enzyme is involved in phycobiliprotein biogenesis) [Synechococcus sp.]
Subunits: heterodimer [Synechococcus sp.]
Cloning: expression in Escherichia coli BL21 DE3 [Synechococcus sp.]
Names used: CpcSU lyase [Synechococcus sp.]

Kupka, M.; Zhang, J.; Fu, W.L.; Tu, J.M.; Bohm, S.; Su, P.; Chen, Y.; Zhou, M.; Scheer, H.; Zhao, K.H. Catalytic mechanism of S-type phycobiliprotein lyase: chaperone-like action and functional amino acid residues (2009), J. Biol. Chem., 284, 36405-36414.
Organisms: Anabaena sp., Anabaena sp. PCC 7120
Protein: cpcS1 (Q8YZ70) [Anabaena sp., Anabaena sp. PCC 7120]
Natural substrates and products: apo-[C-phycocyanin beta-subunit] + (2R,3E)-phycocyanobilin -> [C-phycocyanin beta-subunit]-Cys84-phycocyanobilin [Anabaena sp., Anabaena sp. PCC 7120]
Inhibitors (-): imidazole (non-competitive) [Anabaena sp.]
KM: 0.00114 mM for (2R,3E)-phycocyanobilin (pH 7.5, 37°C, wild-type enzyme) [Anabaena sp.]; 0.00134 mM for (2R,3E)-phycocyanobilin (pH 7.5, 37°C, mutant enzyme H21T/H22V) [Anabaena sp.]; 0.00138 mM for (2R,3E)-phycocyanobilin (pH 7.5, 37°C, mutant enzyme H22V) [Anabaena sp.]; 0.00139 mM for (2R,3E)-phycocyanobilin (pH 7.5, 37°C, mutant enzyme R169L) [Anabaena sp.]; 0.00139 mM for (2R,3E)-phycocyanobilin (pH 7.5, 37°C, mutant enzyme W69M) [Anabaena sp.]; 0.00144 mM for (2R,3E)-phycocyanobilin (pH 7.5, 37°C, mutant enzyme W75S) [Anabaena sp.]; 0.00155 mM for (2R,3E)-phycocyanobilin (pH 7.5, 37°C, mutant enzyme C63T) [Anabaena sp.]; 0.0017 mM for (2R,3E)-phycocyanobilin (pH 7.5, 37°C, mutant enzyme H80L) [Anabaena sp.]; 0.00229 mM for (2R,3E)-phycocyanobilin (pH 7.5, 37°C, mutant enzyme R147Q) [Anabaena sp.]; 0.00254 mM for (2R,3E)-phycocyanobilin (pH 7.5, 37°C, mutant enzyme R18V) [Anabaena sp.]
kcat: 0.0000073 s-1 for (2R,3E)-phycocyanobilin (pH 7.5, 37°C, mutant enzyme R18V) [Anabaena sp.]; 0.0000095 s-1 for (2R,3E)-phycocyanobilin (pH 7.5, 37°C, mutant enzyme H21T/H22V) [Anabaena sp.]; 0.0000106 s-1 for (2R,3E)-phycocyanobilin (pH 7.5, 37°C, mutant enzyme W75S) [Anabaena sp.]; 0.0000119 s-1 for (2R,3E)-phycocyanobilin (pH 7.5, 37°C, mutant enzyme H22V) [Anabaena sp.]; 0.0000169 s-1 for (2R,3E)-phycocyanobilin (pH 7.5, 37°C, mutant enzyme R147Q) [Anabaena sp.]; 0.000018 s-1 for (2R,3E)-phycocyanobilin (pH 7.5, 37°C, mutant enzyme R169L) [Anabaena sp.]; 0.0000246 s-1 for (2R,3E)-phycocyanobilin (pH 7.5, 37°C, mutant enzyme H80L) [Anabaena sp.]; 0.000025 s-1 for (2R,3E)-phycocyanobilin (pH 7.5, 37°C, wild-type enzyme) [Anabaena sp.]; 0.000028 s-1 for (2R,3E)-phycocyanobilin (pH 7.5, 37°C, mutant enzyme C63T) [Anabaena sp.]; 0.0000343 s-1 for (2R,3E)-phycocyanobilin (pH 7.5, 37°C, mutant enzyme W69M) [Anabaena sp.]
kcat/KM: 0.0029 mM-1 s-1 for (2R,3E)-phycocyanobilin (pH 7.5, 37°C, mutant enzyme R18V) [Anabaena sp.]; 0.0071 mM-1 s-1 for (2R,3E)-phycocyanobilin (pH 7.5, 37°C, mutant enzyme H21T/H22V) [Anabaena sp.]; 0.0074 mM-1 s-1 for (2R,3E)-phycocyanobilin (pH 7.5, 37°C, mutant enzyme R147Q) [Anabaena sp.]; 0.0074 mM-1 s-1 for (2R,3E)-phycocyanobilin (pH 7.5, 37°C, mutant enzyme W75S) [Anabaena sp.]; 0.0086 mM-1 s-1 for (2R,3E)-phycocyanobilin (pH 7.5, 37°C, mutant enzyme H22V) [Anabaena sp.]; 0.0129 mM-1 s-1 for (2R,3E)-phycocyanobilin (pH 7.5, 37°C, mutant enzyme R169L) [Anabaena sp.]; 0.0147 mM-1 s-1 for (2R,3E)-phycocyanobilin (pH 7.5, 37°C, mutant enzyme H80L) [Anabaena sp.]; 0.018 mM-1 s-1 for (2R,3E)-phycocyanobilin (pH 7.5, 37°C, mutant enzyme C63T) [Anabaena sp.]; 0.0219 mM-1 s-1 for (2R,3E)-phycocyanobilin (pH 7.5, 37°C, wild-type enzyme) [Anabaena sp.]; 0.0247 mM-1 s-1 for (2R,3E)-phycocyanobilin (pH 7.5, 37°C, mutant enzyme W69M) [Anabaena sp.]
Variants: C51T (insoluble mutant enzyme) [Anabaena sp.]; C63T (kcat/Km for (2R,3E)-phycocyanobilin is 1.2fold lower than wild-type value) [Anabaena sp.]; G119C/W140V (insoluble mutant enzyme) [Anabaena sp.]; H21T/H22V (kcat/Km for (2R,3E)-phycocyanobilin is 3fold lower than wild-type value) [Anabaena sp.]; H22V (kcat/Km for (2R,3E)-phycocyanobilin is 2.5fold lower than wild-type value) [Anabaena sp.]; H80L (kcat/Km for (2R,3E)-phycocyanobilin is 1.5fold lower than wild-type value) [Anabaena sp.]; R147Q (kcat/Km for (2R,3E)-phycocyanobilin is 3fold lower than wild-type value) [Anabaena sp.]; R169L (kcat/Km for (2R,3E)-phycocyanobilin is 1.7fold lower than wild-type value, loss of fidelity in chromophore attachment) [Anabaena sp.]; R18V (kcat/Km for (2R,3E)-phycocyanobilin is 7.5fold lower than wild-type value) [Anabaena sp.]; W14I (insoluble mutant enzyme) [Anabaena sp.]; W69M (kcat/Km for (2R,3E)-phycocyanobilin is 1.1fold higher than wild-type value) [Anabaena sp.]; W75S (kcat/Km for (2R,3E)-phycocyanobilin is 3fold lower than wild-type value) [Anabaena sp.]
pH optimum: 7.5 (assay at) [Anabaena sp.]
Temperature optimum: 37 °C (assay at) [Anabaena sp.]
Names used: CpcS1 [Anabaena sp.]

Wiethaus, J.; Busch, A.; Kock, K.; Leichert, L.; Herrmann, C.; Frankenberg-Dinkel, N. CpeS is a lyase specific for attachment of 3Z-PEB to Cys82 of beta-phycoerythrin from Prochlorococcus marinus MED4 (2010), J. Biol. Chem., 285, 37561-37569.
Organisms: Prochlorococcus marinus subsp. pastoris, Prochlorococcus marinus subsp. pastoris MED4
Protein: cpeS (Q7V2Z2) [Prochlorococcus marinus subsp. pastoris, Prochlorococcus marinus subsp. pastoris MED4]
Substrates and products: apo-[phycoerythrin beta-subunit] + 3Z-phycoerythrobilin -> [phycoerythrin beta-subunit]-Cys82-phycoerythrobilin (product: isoform CpeS is specific for 3Z-phycoerythrobilin transfer to Cys82 of phycoerythrin and essential for the correct configuration of the attachment product) [Prochlorococcus marinus subsp. pastoris, Prochlorococcus marinus subsp. pastoris MED4]; dimeric isoform CpeS is able to bind two molecules of precursor 15,16-dihydrobiliverdin, 3E-phycoerythrobilin, or 3Z-phycoerythrobilin with similar binding kinetics and high affinity. CpeS dimer formation occurs prior to bilin binding. CpeS transfers phycoerythrobilin but not 15,16-dihydrobiliverdin to dimeric phycoerythrin. Only CpeS 3Z-phycoerythrobilin-mediated reactions result in formation of holo-phycoerythrin with identical spectroscopic properties as native-phycoerythrin [Prochlorococcus marinus subsp. pastoris, Prochlorococcus marinus subsp. pastoris MED4]
Subunits: dimer (2 * 23300, calculated) [Prochlorococcus marinus subsp. pastoris]
Molecular weight: 23300 Da (2 * 23300, calculated) [Prochlorococcus marinus subsp. pastoris]; 47100 Da (gel filtration) [Prochlorococcus marinus subsp. pastoris]

Biswas, A.; Boutaghou, M.; Alvey, R.; Kronfel, C.; Cole, R.; Bryant, D.; Schluchter, W. Characterization of the activities of the CpeY, CpeZ, and CpeS bilin lyases in phycoerythrin biosynthesis in Fremyella diplosiphon strain UTEX 481 (2011), J. Biol. Chem., 286, 35509-35521.
Organisms: Microchaete diplosiphon
Protein: cpeS (Q9ALZ8)
Substrates and products: apo-[phycoerythrin alpha-subunit] + phycoerythrobilin -> [phycoerythrin alpha-subunit]-Cys82-phycoerythrobilin (product: CpeS bilin lyase ligates phycoerythrobilin at both Cys82 and Cys139 of phycoerythrin alpha-subunit, but very inefficiently); apo-[phycoerythrin alpha-subunit] + phycoerythrobilin -> [phycoerythrin alpha-subunit]-Cys82-phycoerythrobilin (product: ligase subunit CpeY alone, but not subunit CpeZ, can ligate phycoerythrobilin to phycoerythrin alpha-subunit, but the yield of phycoerythrin alpha-subunit-phycoerythrobilin is lower than achieved with subunits CpeY and CpeZ together); apo-[phycoerythrin beta-subunit] + phycoerythrobilin -> [phycoerythrin beta-subunit]-Cys80-phycoerythrobilin (product: CpeS bilin lyase efficiently ligates phycoerythrobilin to Cys80 of phycoerythrin beta-subunit); neither subunit CpeY, subunit CpeZ, nor CpeY/CpeZ can ligate phycoerythrobilin to phycoerythrin beta-subunit
Cloning: expression in Escherichia coli

Yi, J.; Xu, D.; Zang, X.; Yuan, D.; Zhao, B.; Tang, L.; Tan, Y.; Zhang, X. Lyase activities of heterologous CpcS and CpcT for phycocyanin holo-beta-subunit from Arthrospira platensis in Escherichia coli (2014), J. Ocean Univ. China, 13, 497-502.
Organisms: Synechococcus sp., Synechococcus sp. ATCC 27264
Protein: cpcU (A8HTN2) (subunit CpcU) [Synechococcus sp., Synechococcus sp. ATCC 27264]
Cloning: expression in Escherichia coli [Synechococcus sp.]
Application: synthesis simultaneous expression of the phycocyanobilin-producing genes hox1 and pcyA of Arthrospira platensis with the phycobiliprotein gene cpcB and the lyase gene cpcS/U in Escherichia coli. Phycobiliprotein cpcB is successfully synthesized in Escherichia coli and co-expressed phycocyanobilins are attached though at a relatively low efficiency. The attachment of phycocyanobilins to phycobiliprotein cpcB is carried out mainly by co-expressed lyase cpcS/U but cpcB also shows some autocatalytic activity [Synechococcus sp.]

Tu, J.M.; Kupka, M.; Boehm, S.; Ploescher, M.; Eichacker, L.; Zhao, K.H.; Scheer, H. Intermediate binding of phycocyanobilin to the lyase, CpeS1, and transfer to apoprotein (2008), Photosynth. Res., 95, 163-168.
Organisms: Nostoc sp., Nostoc sp. PCC 7120
Protein: cpcS1 (Q8YZ70) [Nostoc sp., Nostoc sp. PCC 7120]
Substrates and products: apo-[phycoerythrin beta-subunit] + phycocyanobilin -> [phycoerythrin beta-subunit]-Cys82-phycocyanobilin [Nostoc sp., Nostoc sp. PCC 7120]; isoform CpeS1 can bind phycocyanobilin. Binding is rapid, and the chromophore is bound in an extended conformation similar to that in phycobiliproteins but only poorly fluorescent. Upon addition of apo-biliproteins, the chromophore is transferred to the latter much slower, indicating that chromophorylated CpeS1 is an intermediate in the enzymatic reaction. In addition, imidazole is bound to phycocyanobilin [Nostoc sp., Nostoc sp. PCC 7120]
Names used: CpcS1 [Nostoc sp.]; CpeS1 [Nostoc sp.]

Zhao, K.H.; Su, P.; Tu, J.M.; Wang, X.; Liu, H.; Ploscher, M.; Eichacker, L.; Yang, B.; Zhou, M.; Scheer, H. Phycobilin:cystein-84 biliprotein lyase, a near-universal lyase for cysteine-84-binding sites in cyanobacterial phycobiliproteins (2007), Proc. Natl. Acad. Sci. USA, 104, 14300-14305.
Organisms: Anabaena sp., Anabaena sp. PCC 7120
Protein: cpcS1 (Q8YZ70) [Anabaena sp., Anabaena sp. PCC 7120]
Substrates and products: apo-phycoerythrocyanin beta-subunit + (2R,3E)-phycocyanobilin -> [phycoerythrocyanin beta-subunit]-Cys84-phycocyanobilin [Anabaena sp., Anabaena sp. PCC 7120]; apo-[allophycocyanin alpha-subunit] + (2R,3E)-phycocyanobilin -> [allophycocyanin alpha-subunit]-Cys84-phycocyanobilin [Anabaena sp., Anabaena sp. PCC 7120]; apo-[allophycocyanin beta-subunit] + (2R,3E)-phycocyanobilin -> [allophycocyanin beta-subunit]-Cys84-phycocyanobilin [Anabaena sp., Anabaena sp. PCC 7120]; apo-[C-phycocyanin beta-subunit] + (2R,3E)-phycocyanobilin -> [C-phycocyanin beta-subunit]-Cys84-phycocyanobilin [Anabaena sp., Anabaena sp. PCC 7120]; apo-[C-phycoerythrin alpha-subunit] + (3E)-phycoerythrobilin -> [C-phycoerythrin alpha-subunit]-Cys84-phycoerythrobilin [Anabaena sp.]; apo-[C-phycoerythrin beta-subunit] + (3E)-phycoerythrobilin -> [C-phycoerythrin beta-subunit]-Cys84-phycoerythrobilin [Anabaena sp.]; the enzyme shows no activity with the alpha-subunits from phycocyanin and phycoerythrocyanin [Anabaena sp., Anabaena sp. PCC 7120]
KM: 0.0000095 mM for apo-[allophycocyanin alpha-subunit] (pH and temperature not specified in the publication, apo allophycocyanin alpha-subunit encoded by apcA1) [Anabaena sp.]; 0.000038 mM for apo-[allophycocyanin beta-subunit] (pH and temperature not specified in the publication, apo allophycocyanin beta-subunit encoded by apcF) [Anabaena sp.]
kcat: 0.0024 s-1 for apo-[allophycocyanin beta-subunit] (pH and temperature not specified in the publication, apo-[allophycocyanin beta-subunit] encoded by apcF) [Anabaena sp.]; 0.0027 s-1 for apo-[allophycocyanin alpha-subunit] (pH and temperature not specified in the publication, apo-[allophycocyanin alpha-subunit] encoded by apcA1) [Anabaena sp.]
Cloning: expression in Escherichia coli [Anabaena sp.]
Names used: CpeS1 [Anabaena sp.]; phycobilin:cystein-84 biliprotein lyase [Anabaena sp.]

Wu, F.; Zang, X.; Zhang, X.; Zhang, R.; Huang, X.; Hou, L.; Jiang, M.; Liu, C.; Pang, C. Molecular cloning of CpcU and heterodimeric bilin lyase activity analysis of CpcU and CpcS for attachment of phycocyanobilin to Cys-82 on the beta-subunit of phycocyanin in Arthrospira platensis FACHB314 (2016), Molecules, 21, 357 .
Organisms: Arthrospira platensis, Arthrospira platensis FACHB314
Substrates and products: apo-[C-phycoerythrin beta-subunit] + (2R,3E)-phycoerythrobilin -> [C-phycoerythrin beta-subunit]-Cys82-phycoerythrobilin [Arthrospira platensis, Arthrospira platensis FACHB314]; enzyme catalyses the attachment of phycobilin chromophores to cysteine 82 of the beta-subunit of Cpc [Arthrospira platensis, Arthrospira platensis FACHB314]
Subunits: x * 19200, calculated from sequence, x * 18000, SDS-PAGE [Arthrospira platensis]
pI: 5.3 (calculated from sequence) [Arthrospira platensis]
Names used: CpcU [Arthrospira platensis]